Reaction: O2 + 2-Oxoglutarate + L-Hyoscyamine <-> H2O + CO2 + Succinate + (6S)-Hydroxyhyoscyamine (SABIO-RK)